Regulon: GntR1 regulon
Species: Lactobacillus sakei subsp. sakei 23K
Database: RegPrecise 3
Biological process: Gluconate utilization
Effector: Gluconate
Regulator family: RpiR
Regulator locus tag: LSA0296
Regulog: GntR1 - Lactobacillaceae
Regulator type: Transcription factor
Size: 4 genes in 2 operons
Method: comparative genomics reconstruction; positions are relative to the first gene's start codon

Regulated operons:
Operon gntZ-gntK-gntP
  Site: TACGAAAATAATTTTCTAT at -96 (score 5.2)
  gntZ (LSA0297): 6-phosphogluconate dehydrogenase, decarboxylating (EC 1.1.1.44)
  gntK (LSA0298): Gluconokinase (EC 2.7.1.12)
  gntP (LSA0299): H+/gluconate symporter related permease
Operon gntR1
  Site: ATAGAAAATTATTTTCGTA at -70 (score 5.2)
  gntR1 (LSA0296): Gluconate utilization transcriptional regulator GntR1, RpiR family
